MNXR193184: caffeoyl-CoA O-methyltransferase

Reaction: S-adenosyl-L-homocysteine + avenanthramide B + H(+) = avenanthramide C + S-adenosyl-L-methionine
Mass and charge balanced.
Compounds:
- S-adenosyl-L-homocysteine (MNXM1102167; chebi:57856), C14H20N6O5S, charge 0, SMILES NC1=NC=NC2=C1N=CN2[C@@H]1O[C@H](CSCC[C@H]([NH3+])C(=O)[O-])[C@@H](O)[C@H]1O
- avenanthramide B (MNXM1132358; metacycM:CPD-23405), C17H14NO6, charge -1, SMILES COC1=CC=C(/C=C/C(=O)NC2=C(C(=O)[O-])C=C(O)C=C2)C=C1O
- H(+) (MNXM1; mnx:PROTON), H, charge 1, SMILES [H+]
- avenanthramide C (MNXM119549; chebi:167577), C16H12NO6, charge -1, SMILES O=C(/C=C/C1=CC(O)=C(O)C=C1)NC1=C(C(=O)[O-])C=C(O)C=C1
- S-adenosyl-L-methionine (MNXM1363767; chebi:59789), C15H23N6O5S, charge 1, SMILES C[S+](CC[C@H]([NH3+])C(=O)[O-])C[C@H]1O[C@@H](N2C=NC3=C2N=CN=C3N)[C@H](O)[C@@H]1O
EC numbers: 2.1.1.104 (caffeoyl-CoA O-methyltransferase)

The same reaction in each source database:
- MetaCyc RXN-21514: S-adenosyl-L-methionine + avenanthramide C => avenanthramide B + S-adenosyl-L-homocysteine + H+
